Organism: Mycobacterium avium (strain 104)

Sub-pathway: alpha-ribazole from 5,6-dimethylbenzimidazole
Step 1 of 2: Nicotinate-nucleotide--dimethylbenzimidazole phosphoribosyltransferase, gene cobT (MAV_2283), UniProt A0QEZ9, EC 2.4.2.21
  5,6-dimethylbenzimidazole + nicotinate beta-D-ribonucleotide = alpha-ribazole 5'-phosphate + nicotinate + H(+) [RHEA:11196]
  Evidence for the pathway: by sequence model

Pathway: alpha-ribazole biosynthesis (nucleoside biosynthesis) in Mycobacterium avium (strain 104).
